Caption: Proposed mechanistic pathway and transition state.
Paper: Chiral Phase Transfer Catalysis in the Asymmetric Synthesis of a 3,3-Disubstituted Isoindolinone and Determination of Its Absolute Configuration by VCD Spectroscopy. Guglielmo Monaco, et al. Molecules. 2020 May;25(10):2272. PMC7287911, S2
Pathway figure: Proposed mechanistic pathway and transition state
